Type: complex
Organism: Homo sapiens

Curated causal relations that act on it:
1. F2 (Prothrombin) is a component of [this complex].
  Evidence (PMID 29880919; Homo sapiens, blood plasma): Thrombin also activates the negative regulators of the cascade, after complexing with thrombomodulin (TM) and endothelial protein C receptor (EPCR), to activate protein C (PC) to activated PC (APC).
2. THBD (Thrombomodulin) is a component of [this complex].
  Evidence (PMID 29880919; Homo sapiens, blood plasma): Thrombin also activates the negative regulators of the cascade, after complexing with thrombomodulin (TM) and endothelial protein C receptor (EPCR), to activate protein C (PC) to activated PC (APC).

Regulated entity: Thrombin-Thrombomodulin
Identifier: SIGNOR-C316
Members: F2, THBD